Pathway figure: LncRNA DUXAP10 Upregulation and the Hedgehog Pathway Activation Are Critically Involved in Chronic Cadmium Exposure-Induced Cancer Stem Cell-Like Property
Paper: LncRNA DUXAP10 Upregulation and the Hedgehog Pathway Activation Are Critically Involved in Chronic Cadmium Exposure-Induced Cancer Stem Cell-Like Property. Hsuan-Pei Lin, et al. Toxicol Sci. 2021 Nov;184(1):33-45. PMC8677432, F7

Caption: A schematic summary of the mechanism of Cd-induced CSC-like property and tumorigenesis.
